Steroid receptor expression in postnatal day 5–10 developing prostates from oil-treated control rats (A) and neonatally estrogenized rats (B)
The Role of Estrogens in Normal and Abnormal Development of the Prostate Gland. GAIL S. PRINS, et al. Ann N Y Acad Sci. ;1089:1-13. PMC2276871, F1

Schematic representation of steroid receptor expression in postnatal day 5–10 developing prostates from oil-treated control rats (A) and neonatally estrogenized rats (B). In the normal developing prostate (A), androgen receptor (AR) is the dominant steroid receptor in both epithelial and stromal cells. Under the influence of androgens, the stromal cells produce and secrete specific paracrine factors that dictate growth and differentiation of the gland. As epithelial cells differentiate, AR levels markedly increase and ERβ expression is induced. Other steroid receptors are expressed in a cell-specific manner and regulate cell-specific gene expression during critical developmental windows. Estrogen receptor α (ERα) is expressed at low levels in periductal stromal cells in the proximal region of the elongating ducts. RARβ is expressed in a subpopulation of basal epithelial cells, whereas RARα and γ are localized to periductal stromal cells along the ductal length. RXRα and RXRγ are expressed by basal cells, while RXRβ localizes to periductal stromal cells. Following a brief exposure to high levels of estrogens during the neonatal critical period, the prostatic steroid receptor profile is drastically altered (B). AR is absent in epithelial cells and is present at very low levels in stromal cells, thus dampening the androgen signaling pathway in the developing prostate. ERα is upregulated and expressed at high levels in periductal stromal cells along the length of the ducts, and progesterone receptor (PR) is induced in those same cells under the influence of estrogen. The number of cells expressing RARα and RARβ is markedly increased. Thus, estrogen exposure has switched the developing prostate from an androgen-dominated tissue to one that is regulated by estrogen, progesterone, and retinoids.

Candidate Homo sapiens genes, from OCR of the figure and alias matching: AR, RXRA, RARA, RXRB
